Curated chemical-gene interactions, Comparative Toxicogenomics Database
Organism: Chrysemys picta

Interactions in context:
- the compound inhibits the reaction [[6-fluorotestosterone co-treated with Norgestrel] binds to and results in increased activity of AR protein] (PMID 33049310)
- the compound binds to and results in increased activity of ESR1 protein (PMID 33049310)

Compound: Mestranol (MeSH D008656)
